C1b-C1x:N1a+*-*+N1x:C1b-C1x; N1a-N1x:*-C1x:C1c-C1y
KEGG reaction class RC00301 (atom-type changes at the reaction centre, the different atoms and the matched atoms)

Substrate-product pairs:
- L-Lysine / L-Pipecolate

Reactions:
- L-Lysine <=> L-Pipecolate (R00459)
